Pathway figure: Roles of the kinesin-2, 3, 4 family members in HCC
Paper: The role of kinesin family members in hepatobiliary carcinomas: from bench to bedside. Kai Zhao, et al. Biomark Res. 2024;12(NA). PMC10910842, F2
Text mining of the figure suggests these Homo sapiens genes: KIF14, ETS1, KIF3B, KIF4A, KIF1B

Caption: The roles of the kinesin-2, 3, 4 family members in HCC. (A) Kinesin-2 family: KIF3B may influence tumor cells proliferation and apoptosis via an effect on Akt signaling pathway. (B) Kinesin-3 family: Tumor promotion: a positive feedback loop has been described between KIF14 and ETS1 in Akt signaling transduction. Transcription factor ETS1 up-regulates KIF14 expression, and KIF14 promotes tumor development by stimulating Akt signaling, which subsequently activates ETS1 to further magnify this effect. Both sorafenib treatment, KIF14 interference, and transcriptional suppression by Sox17 can disrupt the cycle by inhibiting KIF14 expression. Moreover, the tumor promotion mediated by KIF14 may also be correlated with post-translational modification (ubiquitination) of p27Kip1. Tumor suppression: the single nucleotide polymorphism (SNP) of KIF1B (represented by rs17401966) has been reported to protect against HCC. (C) Kinesin-4 family: KIF4A protects tumor cells from apoptosis by stimulating PI3K/Akt signaling, and both FOXM1c and hepatitis B virus (HBV) can positively regulate KIF4A expression at the transcriptional level. And two underlying associations: KIF4A and p53 signaling, KIF21B and tumor cell proliferation and survival, remain to be further investigated
